Reaction: H2O + Benzyl D-glucuronate <-> D-Glucuronate + Benzyl alcohol (SABIO-RK)

Phanerochaete chrysosporium: (4-O-methyl)-D-glucuronate-lignin esterase (EC 3.1.1.117), e_gw1.18.61.1 (P0CT87). Source: Characterisation of three fungal glucuronoyl esterases on glucuronic acid ester model compounds (PMID 28429057).
  H2O + Benzyl D-glucuronate => D-Glucuronate + Benzyl alcohol; rate law Michaelis-Menten; recombinant; 35 °C; kcat 0.37 s^-1, Vmax 7.333e-06 ± 1.333e-06 mol s^-1 g^-1, concentration(Benzyl D-glucuronate) 0 to 0.006 M, Km(Benzyl D-glucuronate) 0.0029 ± 0.0012 M
Podospora anserina: (4-O-methyl)-D-glucuronate-lignin esterase (EC 3.1.1.117), ge1 (B2ABS0). Source: Glucuronoyl Esterase Screening and Characterization Assays Utilizing Commercially Available Benzyl Glucuronic Acid Ester (PMID 26404219).
  H2O + Benzyl D-glucuronate => D-Glucuronate + Benzyl alcohol; rate law Michaelis-Menten; recombinant; 35 °C; concentration(Benzyl D-glucuronate) 0.00025 to 0.02 M, concentration(unknown compound) 0.0142 mg/ml, kcat 7.8 ± 0.3 s^-1, Km(Benzyl D-glucuronate) 0.0121 ± 0.0008 M, Vmax 0.000125 ± 3.333e-06 katal g^-1
Sodiomyces alcalophilus: (4-O-methyl)-D-glucuronate-lignin esterase (EC 3.1.1.117), A0A1D8EJG8. Source: Characterisation of three fungal glucuronoyl esterases on glucuronic acid ester model compounds (PMID 28429057).
  H2O + Benzyl D-glucuronate => Benzyl alcohol + D-Glucuronate; rate law Michaelis-Menten; recombinant; 35 °C; Vmax 1.5e-05 ± 3e-06 mol s^-1 g^-1, concentration(Benzyl D-glucuronate) 0 to 0.006 M, kcat 0.79 s^-1, Km(Benzyl D-glucuronate) 0.0017 ± 0.0005 M
Thermothelomyces thermophilus: (4-O-methyl)-D-glucuronate-lignin esterase (EC 3.1.1.117), ge2 (G2QJR6). Source: Glucuronoyl Esterase Screening and Characterization Assays Utilizing Commercially Available Benzyl Glucuronic Acid Ester (PMID 26404219).
  Benzyl D-glucuronate + H2O => D-Glucuronate + Benzyl alcohol; rate law Michaelis-Menten; recombinant; 45 °C; kcat 3.5 ± 0.1 s^-1, concentration(Benzyl D-glucuronate) 0.00025 to 0.018 M, Km(Benzyl D-glucuronate) 0.0089 ± 0.0005 M, concentration(unknown compound) 0.036 mg/ml, Vmax 8.167e-05 ± 1.667e-06 katal g^-1
Wolfiporia cocos: (4-O-methyl)-D-glucuronate-lignin esterase (EC 3.1.1.117), A0A224MNB6. Source: Characterisation of three fungal glucuronoyl esterases on glucuronic acid ester model compounds (PMID 28429057).
  Benzyl D-glucuronate + H2O => D-Glucuronate + Benzyl alcohol; rate law Michaelis-Menten; recombinant; 35 °C; Vmax 3.183e-05 ± 3.667e-06 mol s^-1 g^-1, concentration(Benzyl D-glucuronate) 0 to 0.006 M, kcat 1.45 s^-1, Km(Benzyl D-glucuronate) 0.0034 ± 0.0008 M